One subsystem of Larocque2014 - Clostridium metabolic network reconstruction (BioModels MODEL1407050000), a genome-scale metabolic model of Clostridioides difficile 630: 15 reactions.

- H2O + sucrose-6-phosphate -> beta-D-glucose-6-phosphate + beta-D-fructofuranose in the cytosol. beta-fructofuranosidase (EC 3.2.1.26), no gene assigned.
- NADP+ + beta-D-glucose-6-phosphate -> H+ + NADPH + 6-phospho-D-glucono-1,5-lactone in the cytosol. glucose-6-phosphate:NADP+ 1-oxidoreductase (EC 1.1.1.49), no gene assigned.
- H2O + maltose 6-phosphate <-> beta-D-glucose + beta-D-glucose-6-phosphate in the cytosol. maltose-6'-phosphate glucosidase (EC 3.2.1.122), no gene assigned.
- H2O + cellobiose <-> 2 beta-D-glucose in the cytosol. cellobiose glucohydrolase (EC 3.2.1.21), no gene assigned.
- H2O + esculin <-> beta-D-glucose + esculetin in the cytosol. Esculin hydrolase (EC 2.4.1.-), no gene assigned.
- H2O + trehalose 6-phosphate -> beta-D-glucose + beta-D-glucose-6-phosphate in the cytosol. alpha,alpha-phosphotrehalase (EC 3.2.1.93), no gene assigned.
- H2O [cytosol] + ATP [cytosol] + raffinose [extracellular] -> phosphate [cytosol] + ADP [cytosol] + raffinose [cytosol]. Raffinose transport (EC 3.6.3.18), no gene assigned.
- H2O + raffinose -> sucrose + alpha-D-galactose in the cytosol. Raffinose galactohydrolase (EC 3.2.1.22), no gene assigned.
- H2O + sucrose -> beta-D-glucose + D-fructose in the cytosol. alpha-glucosidase (EC 3.2.1.26), no gene assigned.
- H2O + cellobiose 6-phosphate -> beta-D-glucose + beta-D-glucose-6-phosphate in the cytosol. 6-phospho-beta-glucosidase (EC 3.2.1.86), no gene assigned.
- H2O + 2 H+ + diacetylchitobiose-6-phosphate -> N-acetyl-D-glucosamine-6-phosphate + N-acetyl-beta-D-glucosamine in the cytosol. diacetylchitobiose-6-phosphate hydrolase, no gene assigned.
- phosphate + maltose -> beta-D-glucose + beta-D-glucose 1-phosphate in the cytosol. maltose phosphorylase (EC 2.4.1.8), no gene assigned.
- beta-D-glucose 1-phosphate -> beta-D-glucose-6-phosphate in the cytosol. beta-phosphoglucomutase (EC 5.4.2.6), no gene assigned.
- H2O + ADP-glucose -> alpha-D-glucose 1-phosphate + AMP in the cytosol. ADP-glucose Glucose-1-phosphohydrolase (EC 3.6.1.21), no gene assigned.
- ATP + alpha-D-glucose 1-phosphate -> diphosphate + ADP-glucose in the cytosol. ATP:alpha-D-glucose-1-phosphate adenylyltransferase (EC 2.7.7.27), no gene assigned.

Subsystem: Starch and sucrose metabolism